Low density lipoprotein receptors
Organism: Homo sapiens
Source: HGNC, mainclass

Members (13):
1. LDLR, LRP1, LRP10, LRP11, LRP12, LRP1B, LRP2, LRP3, LRP4, LRP5, LRP6, LRP8, VLDLR